Complex: ADORA1-ADORA2A complex
Species: Homo sapiens
Database: CORUM
Description: Heteromerization of adenosine A1 receptors (A1Rs) and A2A receptors (A2ARs) allows adenosine to exert a fine-tuning modulation of glutamatergic neurotransmission. A1R and A2AR are colocalized in the same striatal glutamatergic nerve terminals. Radioligand-binding experiments in cotransfected cells and rat striatum showed that a main biochemical characteristic of the A1R-A2AR heteromer is the ability of A2AR activation to reduce the affinity of the A1R for agonists. This provides a switch mechanism by which low and high concentrations of adenosine inhibit and stimulate, respectively, glutamate release (PMID: 16481441).
Synonyms: Adenosine A1/A2A receptor heterodimer
Functions: G protein-coupled adenosine receptor signaling pathway; G protein-coupled receptor signaling pathway; G protein-coupled purinergic nucleotide receptor signaling pathway; regulation of glutamate secretion, neurotransmission
Drugs: A1R-A2AR heteromers constitute a unique target for caffeine and that chronic caffeine treatment leads to modifications in the function of the A1R-A2AR heteromer that could underlie the strong tolerance to the psychomotor effects of caffeine (PMID: 16481441).
Cell line: HEK cells
Purification: bioluminescence resonance energy transfer; coimmunoprecipitation
Reference: PMID 16481441

Subunits (2):
- ADORA1 (adenosine A1 receptor): Adenosine receptor A1
- ADORA2A (adenosine A2a receptor): Adenosine receptor A2a
